MicroRNA biogenesis pathways and their regulation: a schematic representation depicting the miRNA biogenesis pathway
MicroRNA (miRNA) in cancer. Kaladhar B Reddy. Cancer Cell Int. 2015;15:38. PMC4424445, F1

MicroRNA biogenesis pathways and their regulation: a schematic representation depicting the miRNA biogenesis pathway. The primary miRNA transcript (pri-miRNA) by RNA polymerase II or III and cleavage of the pri-miRNA by the microprocessor complex Drosha-DGC8 in the nucleus. The resulting precursor hairpin, the pre-miRNA, is exported from the nucleus by exportin-5-Ran-GTP. In the cytoplasm, the RNase Dicer form complex with the double-stranded RNA-binding protein TRBP cleaves the pre-miRNA hairpin to its mature length. The functional strand of the mature miRNA is loaded together with Argonaute (Ago2) proteins into the RNA-induced silencing complex (RISC), where it targets mRNAs through mRNA cleavage, deadenylation or translational repression, where as passenger strand (3′---------5′) is degraded.

Candidate Homo sapiens genes, from OCR of the figure and alias matching: ERVW-4, MTG1, RAN, DICER1, TARBP2, TARBP2P1, NCOA6, SCPEP1
